Xylan degradation: steps and enzymes across species

Class: Glycan degradation. Curated in 91 organisms.

Members:
- Endo-1,4-beta-xylanase A (EC 3.2.1.8), 33 proteins: Endohydrolysis of (1->4)-beta-D-xylosidic linkages in xylans.
- Endo-1,4-beta-xylanase B (EC 3.2.1.8), 15 proteins: Endohydrolysis of (1->4)-beta-D-xylosidic linkages in xylans.
- Endo-1,4-beta-xylanase (EC 3.2.1.8), 14 proteins: Endohydrolysis of (1->4)-beta-D-xylosidic linkages in xylans.
- Endo-1,4-beta-xylanase 1 (EC 3.2.1.8), 13 proteins: Endohydrolysis of (1->4)-beta-D-xylosidic linkages in xylans.
- Endo-1,4-beta-xylanase C (EC 3.2.1.8), 10 proteins: Endohydrolysis of (1->4)-beta-D-xylosidic linkages in xylans.
- Endo-1,4-beta-xylanase 2 (EC 3.2.1.8), 10 proteins: Endohydrolysis of (1->4)-beta-D-xylosidic linkages in xylans.
- Probable exo-1,4-beta-xylosidase xlnD (EC 3.2.1.37), 9 proteins: Hydrolysis of (1->4)-beta-D-xylans, to remove successive D-xylose residues from the non-reducing termini.
- Probable acetylxylan esterase A (EC 3.1.1.72), 7 proteins: Deacetylation of xylans and xylo-oligosaccharides.
- Probable endo-1,4-beta-xylanase B (EC 3.2.1.8), 7 proteins: Endohydrolysis of (1->4)-beta-D-xylosidic linkages in xylans.
- Probable endo-1,4-beta-xylanase C (EC 3.2.1.8), 7 proteins: Endohydrolysis of (1->4)-beta-D-xylosidic linkages in xylans.
- Endo-1,4-beta-xylanase 3 (EC 3.2.1.8), 7 proteins: Endohydrolysis of (1->4)-beta-D-xylosidic linkages in xylans.
- Probable exo-1,4-beta-xylosidase bxlB (EC 3.2.1.37), 6 proteins: Hydrolysis of (1->4)-beta-D-xylans, to remove successive D-xylose residues from the non-reducing termini.
- Acetylxylan esterase A (EC 3.1.1.72), 5 proteins: Deacetylation of xylans and xylo-oligosaccharides.
- Probable endo-1,4-beta-xylanase A (EC 3.2.1.8), 5 proteins: Endohydrolysis of (1->4)-beta-D-xylosidic linkages in xylans.
- Exo-1,4-beta-xylosidase xlnD (EC 3.2.1.37), 4 proteins: Hydrolysis of (1->4)-beta-D-xylans, to remove successive D-xylose residues from the non-reducing termini.
- Acetylxylan esterase (EC 3.1.1.72), 4 proteins: Deacetylation of xylans and xylo-oligosaccharides.
- Endo-1,4-beta-xylanase 11A (EC 3.2.1.8), 4 proteins: Endohydrolysis of (1->4)-beta-D-xylosidic linkages in xylans.
- Endo-1,4-beta-xylanase 4 (EC 3.2.1.8), 4 proteins: Endohydrolysis of (1->4)-beta-D-xylosidic linkages in xylans.
- Endo-1,4-beta-xylanase 5 (EC 3.2.1.8), 4 proteins: Endohydrolysis of (1->4)-beta-D-xylosidic linkages in xylans.
- Beta-xylosidase (EC 3.2.1.37), 3 proteins: Hydrolysis of (1->4)-beta-D-xylans, to remove successive D-xylose residues from the non-reducing termini.
- Endo-1,4-beta-xylanase 6 (EC 3.2.1.8), 3 proteins: Endohydrolysis of (1->4)-beta-D-xylosidic linkages in xylans.
- Acetylxylan esterase / glucomannan deacetylase (EC 3.1.1.-, 3.1.1.72), 2 proteins: Deacetylation of xylans and xylo-oligosaccharides.
- Extracellular exo-alpha-L-arabinofuranosidase (EC 3.2.1.55), 2 proteins: Hydrolysis of terminal non-reducing alpha-L-arabinofuranoside residues in alpha-L-arabinosides.
- Ethylene-inducing xylanase 1 (EC 3.2.1.8), 2 proteins: Endohydrolysis of (1->4)-beta-D-xylosidic linkages in xylans.
- Ethylene-inducing xylanase 2 (EC 3.2.1.8), 2 proteins: Endohydrolysis of (1->4)-beta-D-xylosidic linkages in xylans.
- Ethylene-inducing xylanase 3 (EC 3.2.1.8), 2 proteins: Endohydrolysis of (1->4)-beta-D-xylosidic linkages in xylans.
- Ethylene-inducing xylanase (EC 3.2.1.8), 2 proteins: Endohydrolysis of (1->4)-beta-D-xylosidic linkages in xylans.
- Bifunctional xylanase/deacetylase (EC 3.2.1.8, 3.5.1.-), 2 proteins: Endohydrolysis of (1->4)-beta-D-xylosidic linkages in xylans.
- Endo-1,4-beta-xylanase D (EC 3.2.1.8), 2 proteins: Endohydrolysis of (1->4)-beta-D-xylosidic linkages in xylans.
- Glucuronoxylanase XynC (EC 3.2.1.136), 2 proteins: Endohydrolysis of (1->4)-beta-D-xylosyl links in some glucuronoarabinoxylans.
- Arabinoxylan arabinofuranohydrolase (EC 3.2.1.55), 2 proteins: Hydrolysis of terminal non-reducing alpha-L-arabinofuranoside residues in alpha-L-arabinosides.
- Alpha-L-arabinofuranosidase/endo-1,4-beta-xylanase (EC 3.2.1.55, 3.2.1.8), 1 protein: Hydrolysis of terminal non-reducing alpha-L-arabinofuranoside residues in alpha-L-arabinosides.; Endohydrolysis of (1->4)-beta-D-xylosidic linkages in xylans.
- Probable endo-1,4-beta-xylanase F1 (EC 3.2.1.8), 1 protein: Endohydrolysis of (1->4)-beta-D-xylosidic linkages in xylans.
- Probable endo-1,4-beta-xylanase F3 (EC 3.2.1.8), 1 protein: Endohydrolysis of (1->4)-beta-D-xylosidic linkages in xylans.
- Endo-1,4-beta-xylanase xynf11a (EC 3.2.1.8), 1 protein: Endohydrolysis of (1->4)-beta-D-xylosidic linkages in xylans.
- Exo-1,4-beta-xylosidase bxlB (EC 3.2.1.37), 1 protein: Hydrolysis of (1->4)-beta-D-xylans, to remove successive D-xylose residues from the non-reducing termini.
- Probable endo-1,4-beta-xylanase 5 (EC 3.2.1.8), 1 protein: Endohydrolysis of (1->4)-beta-D-xylosidic linkages in xylans.
- Endo-1,4-beta-xylanase F1 (EC 3.2.1.8), 1 protein: Endohydrolysis of (1->4)-beta-D-xylosidic linkages in xylans.
- Endo-1,4-beta-xylanase F3 (EC 3.2.1.8), 1 protein: Endohydrolysis of (1->4)-beta-D-xylosidic linkages in xylans.
- Acetylxylan esterase 2 (EC 3.1.1.72), 1 protein: Deacetylation of xylans and xylo-oligosaccharides.
- Carbohydrate acetyl esterase/feruloyl esterase (EC 3.1.1.-, 3.1.1.73), 1 protein: feruloyl-polysaccharide + H2O = ferulate + polysaccharide.
- Acetyl esterase Axe7A (EC 3.1.1.-), 1 protein
- Xylan 1,4-beta-xylosidase (EC 3.2.1.37, 3.2.1.55), 1 protein: Hydrolysis of (1->4)-beta-D-xylans, to remove successive D-xylose residues from the non-reducing termini.; Hydrolysis of terminal non-reducing alpha-L-arabinofuranoside residues in alpha-L-arabinosides.
- Endo-1,4-beta-xylanase/feruloyl esterase (EC 3.2.1.8, 3.1.1.73), 1 protein: Endohydrolysis of (1->4)-beta-D-xylosidic linkages in xylans.; feruloyl-polysaccharide + H2O = ferulate + polysaccharide.
- Cellulase/esterase CelE (EC 3.2.1.4, 3.1.1.-, 3.1.1.72), 1 protein: Endohydrolysis of (1->4)-beta-D-glucosidic linkages in cellulose, lichenin and cereal beta-D-glucans.; Deacetylation of xylans and xylo-oligosaccharides.
- Anti-sigma-I factor RsgI6 (EC 3.2.1.8), 1 protein: Endohydrolysis of (1->4)-beta-D-xylosidic linkages in xylans.
- Multidomain esterase (EC 3.1.1.72, 3.1.1.117), 1 protein: Deacetylation of xylans and xylo-oligosaccharides.; a 4-O-methyl-alpha-D-glucuronosyl ester derivative + H2O = 4-O-methyl-alpha-D-glucuronate derivative + an alcohol + H(+)
- Bifunctional endo-1,4-beta-xylanase XylA (EC 3.2.1.8), 1 protein: Endohydrolysis of (1->4)-beta-D-xylosidic linkages in xylans.
- Xylanase/beta-glucanase (EC 3.2.1.8, 3.2.1.73), 1 protein: Endohydrolysis of (1->4)-beta-D-xylosidic linkages in xylans.; Hydrolysis of (1->4)-beta-D-glucosidic linkages in beta-D-glucans containing (1->3)- and (1->4)-bonds.
- Thermostable celloxylanase (EC 3.2.1.4, 3.2.1.8), 1 protein: Endohydrolysis of (1->4)-beta-D-glucosidic linkages in cellulose, lichenin and cereal beta-D-glucans.; Endohydrolysis of (1->4)-beta-D-xylosidic linkages in xylans.
- Ethylene-inducing xylanase 4 (EC 3.2.1.8), 1 protein: Endohydrolysis of (1->4)-beta-D-xylosidic linkages in xylans.
- Ethylene-inducing xylanase 5 (EC 3.2.1.8), 1 protein: Endohydrolysis of (1->4)-beta-D-xylosidic linkages in xylans.
- Endo-1,4-beta-xylanase Dda_3282 (EC 3.2.1.8), 1 protein: Endohydrolysis of (1->4)-beta-D-xylosidic linkages in xylans.
- Reducing-end xylose-releasing exo-oligoxylanase Rex8A (EC 3.2.1.156), 1 protein: Hydrolysis of (1->4)-beta-D-xylose residues from the reducing end of oligosaccharides.
- Endo-1,4-beta-xylanase Xyn11E (EC 3.2.1.8), 1 protein: Endohydrolysis of (1->4)-beta-D-xylosidic linkages in xylans.
- Alpha-L-arabinofuranosidase (EC 3.2.1.55), 1 protein: Hydrolysis of terminal non-reducing alpha-L-arabinofuranoside residues in alpha-L-arabinosides.
- Endo-1,4-beta-xylanase UM03411 (EC 3.2.1.8), 1 protein: Endohydrolysis of (1->4)-beta-D-xylosidic linkages in xylans.
- Bifunctional endo-1,4-beta-xylanase A (EC 3.2.1.8), 1 protein: Endohydrolysis of (1->4)-beta-D-xylosidic linkages in xylans.
- Endo-1,4-beta-xylanase S20 (EC 3.2.1.8), 1 protein: Endohydrolysis of (1->4)-beta-D-xylosidic linkages in xylans.
- Bifunctional acetylxylan esterase/xylanase XynS20E (EC 3.1.1.72, 3.2.1.8), 1 protein: Deacetylation of xylans and xylo-oligosaccharides.; Endohydrolysis of (1->4)-beta-D-xylosidic linkages in xylans.
- Endo-beta-1,4-xylanase Xyn10C (EC 3.2.1.8), 1 protein: Endohydrolysis of (1->4)-beta-D-xylosidic linkages in xylans.
- Bifunctional xylanase/xylan deacetylase (EC 3.2.1.8, 3.1.1.72), 1 protein: Endohydrolysis of (1->4)-beta-D-xylosidic linkages in xylans.; Deacetylation of xylans and xylo-oligosaccharides.
- Endo-1,4-beta-xylanase Xyn11B (EC 3.2.1.8), 1 protein: Endohydrolysis of (1->4)-beta-D-xylosidic linkages in xylans.
- Endo-1,4-beta-xylanase 11B (EC 3.2.1.8), 1 protein: Endohydrolysis of (1->4)-beta-D-xylosidic linkages in xylans.
- Endo-1,4-beta-xylanase 5-like (EC 3.2.1.8), 1 protein: Endohydrolysis of (1->4)-beta-D-xylosidic linkages in xylans.
- Endo-1,4-beta-xylanase I (EC 3.2.1.8), 1 protein: Endohydrolysis of (1->4)-beta-D-xylosidic linkages in xylans.
- Putative endo-1,4-beta-xylanase (EC 3.2.1.8), 1 protein: Endohydrolysis of (1->4)-beta-D-xylosidic linkages in xylans.
- Beta-1,4-xylanase (EC 3.2.1.8), 1 protein: Endohydrolysis of (1->4)-beta-D-xylosidic linkages in xylans.
- Endo-1,4-beta-xylanase Xyn10A (EC 3.2.1.4, 3.2.1.8), 1 protein: Endohydrolysis of (1->4)-beta-D-xylosidic linkages in xylans.; Endohydrolysis of (1->4)-beta-D-glucosidic linkages in cellulose, lichenin and cereal beta-D-glucans.
